(2E)-3-(3,4-dioxocyclohexa-1,5-dien-1-yl)-2-isocyanoprop-2-enoate (cpd34042) in ModelSEED biochemistry

formula C10H4NO4, charge -1, mass 202.146; SMILES [C-]#[N+]/C(=C/C1=CC(=O)C(=O)C=C1)C(=O)[O-]; InChIKey PNPRFDCXAXRNIT-QPJJXVBHSA-M

MetaCyc CPD-20773

Formed in:
- O2 + (2E)-3-(4-hydroxyphenyl)-2-isocyanoprop-2-enoate => H2O + (2E)-3-(3,4-dioxocyclohexa-1,5-dien-1-yl)-2-isocyanoprop-2-enoate (rxn40500)
- 6,7-dihydroxy-3-isocyanochromen-2-one => H+ + (2E)-3-(3,4-dioxocyclohexa-1,5-dien-1-yl)-2-isocyanoprop-2-enoate (rxn41532)